Regulated operon: yxkJ
Species: Bacillus subtilis 168
Database: DBTBS 4.1

Genes
Genes Synonyms Direction Genome position Function COG ID
yxkJ
+ 3978772..3980124

 

Operon evidence: Northern blotting (1.5 kb transcript)
Reference: Yoshida K, et al. (2000), BSORF
Comments: A shorter (0.7 kb) transcript was also measured. Its significance is unclear.

Promoters

Binding factor Regulation Location Absolute position Binding seq.(cis-element) Experimental evidence
CcpA Negative ND 3979777..3979799 CAATTGCAAACGGATACAATTCA Miwa Y, et al. (2000): RG

Terminator

Terminator sequence Absolute position Position from stop codon Free energy [kcal/mol] Downstream of
CGCAAGCAAGTTCTTCGTCAAACGAAAGAGCTTGCTTTTTTGCATGTCCA
     >>>>>>>>>>>>>   <<<<<<<<<<<<<<
3981115..3981144
991..1020
-17.7
yxkJ
